Sorafenib Drug Metabolism Action Pathway (PW144523)

Organism: Homo sapiens
Category: Drug Action

Compounds and other labels in the diagram:
Sorafenib